# Ticarcillin Predicted Metabolism Pathway (SMP0174561, PW176236)

Organism: Homo sapiens
Category: Metabolite Pathway / Metabolic

## Description
Metabolites of Ticarcillin are predicted with biotransformer.

## Proteins
Cytochrome P450 3A4 (CYP3A4, P08684)

## Compounds and other labels in the diagram
Liver; Ticarcillin

## References
PMID 35536252, PMID 11181494, PMID 3460094, PMID 3267210